Pathway figure: Innate and adaptive immune response are both involved in the pathogenesis of fungal keratitis(FK) (16)
Paper: The role of PPAR in fungal keratitis. Hongyan Zhou, et al. Front Immunol. 2024;15(NA). PMC11700800, F1
Text mining of the figure suggests these Homo sapiens genes: IL17A, MAPK1, MAPK3, MAPK11, MAPK12, MAPK13, MAPK14, MAPK8, MAPK9, MAPK10, CRK, AIMP2, GRAP2, AHSA1, POLDIP2, MYD88, RELA, SYT1, GORASP1, WNK1, SOAT1, STAT1, STAT2, STAT3, STAT4, STAT6, STAT5A, STAT5B, JAK1, JAK2, JAK3, TYK2, PIK3CA, PIK3CB, PIK3CD, PIK3CG, PIK3R3, PIK3R4, PIK3R5, PIK3R6, PIK3R1, PIK3R2, AKT1, AKT2, AKT3, GABPA, NFE2L2, CD4, CLEC7A, NELFCD, CD79A, MMP1, MMP2, MMP3, MMP7, MMP8, MMP9, MMP10, MMP11, MMP12, MMP13, MMP14, MMP15, MMP16, MMP17, MMP19, MMP20, MMP21, MMP23B, MMP24, MMP25, MMP26, MMP27, MMP28, CXCL10, CXCL11, CXCL12, CXCL13, CXCL14, CXCL9, PF4, CXCL1, CXCL2, CXCL3, CXCL5, CXCL6, CXCL8, PPBP

Caption: Innate and adaptive immune response are both involved in the pathogenesis of fungal keratitis(FK) (16). Corneal cells specifically recognize fungal-associated patterns associated with molecular patterns (PAMPs), damage-associated molecular patterns (DAMPs) molecules by pattern recognition receivers (PRRs) (17, 18). Dendritic cells(DCs) can drive naïve CD4+ T cell proliferation, leading to inflammatory responses by activating signaling pathways. T helper cells, monocytes, macrophages, and mast cells play key roles in FK. Activation of signal transduction molecules promotes the expression of cytokines, chemokines, and rmatrix metalloproteinases (MMPs) (22, 24). The fungus stimulates the production of oxidative stress-related markers in corneal cells. Inhibition of oxidative stress damage will be an effective way to alleviate corneal damage in fungal infections (52)
